Candidate Homo sapiens genes, from OCR of the figure and alias matching: PIK3R4, PIK3R3, ERBB4, PIK3CD, AKT3, PIK3CG, ERBB3, EGFR, ERBB2, PIK3CA, PIK3CB, AKT2, PIK3R6, PIK3R5, AKT1, GSK3B

Caption: In young mutant mice with low p25 expression, GSK3β is inhibited by phosphorylation at Ser 9. Cdk5-p25 may influence the balance between p-GSK3 and an activatory dephosphorylation via regulation of phosphatases and the PI3K/Akt pathway.
Paper: Crosstalk between Cdk5 and GSK3β: Implications for Alzheimer's Disease. Olivia Engmann, et al. Front Mol Neurosci. 2009;2:2. PMC2694676, F1
Pathway figure: In young mutant mice with low p25 expression, GSK3B is inhibited by phosphorylation at Ser 9
